PLAAT5 (Homo sapiens): relations recorded in Comparative Toxicogenomics Database
Pathway Commons computed the links between genes from records about chemicals. Many just mean that two genes share a chemical or a treatment in the cited papers.

PLAAT5 has its expression controlled by NOG [PMID 27188386].
PLAAT5 is affected by (+)-catechin [PMID 24763279]; CGP 52608 [PMID 28238834]; benzo[a]pyrene [PMID 27901495]; dorsomorphin [PMID 27188386]; entinostat [PMID 26272509, 27188386]; folic acid [PMID 21867686]; nickel atom [PMID 24768652, 25583101]; panobinostat [PMID 26272509, 27188386]; silicon dioxide [PMID 25895662].
PLAAT5 is in a complex with RORA.